Reaction catalysed:
- [alpha-D-Man-(1->3)-alpha-D-Man-(1->3)-alpha-D-Man-(1->2)-alpha-D-Man-(1->2)](n)-alpha-D-Man-(1->3)-alpha-D-Man-(1->3)-alpha-D-Man-(1->3)-alpha-D-GlcNAc-di-trans,octa-cis-undecaprenyl diphosphate + 2 GDP-alpha-D-mannose = alpha-D-Man-(1->2)-alpha-D-Man-(1->2)-[alpha-D-Man-(1->3)-alpha-D-Man-(1->3)-alpha-D-Man-(1->2)-alpha-D-Man-(1->2)](n)-alpha-D-Man-(1->3)-alpha-D-Man-(1->3)-alpha-D-Man-(1->3)-alpha-D-GlcNAc-di-trans,octa-cis-undecaprenyl diphosphate + 2 GDP + 2 H(+)
- alpha-D-Man-(1->2)-alpha-D-Man-(1->2)-[alpha-D-Man-(1->3)-alpha-D-Man-(1->3)-alpha-D-Man-(1->2)-alpha-D-Man-(1->2)](n)-alpha-D-Man-(1->3)-alpha-D-Man-(1->3)-alpha-D-Man-(1->3)-alpha-D-GlcNAc-di-trans,octa-cis-undecaprenyl diphosphate + 2 GDP-alpha-D-mannose = [alpha-D-Man-(1->3)-alpha-D-Man-(1->3)-alpha-D-Man-(1->2)-alpha-D-Man-(1->2)](n+1)-alpha-D-Man-(1->3)-alpha-D-Man-(1->3)-alpha-D-Man-(1->3)-alpha-D-GlcNAc-di-trans,octa-cis-undecaprenyl diphosphate + 2 GDP + 2 H(+)
Rhea reactions: [alpha-D-Man-(1->3)-alpha-D-Man-(1->3)-alpha-D-Man-(1->2)-alpha-D-Man-(1->2)](n)-alpha-D-Man-(1->3)-alpha-D-Man-(1->3)-alpha-D-Man-(1->3)-alpha-D-GlcNAc-di-trans,octa-cis-undecaprenyl diphosphate + 2 GDP-alpha-D-mannose = alpha-D-Man-(1->2)-alpha-D-Man-(1->2)-[alpha-D-Man-(1->3)-alpha-D-Man-(1->3)-alpha-D-Man-(1->2)-alpha-D-Man-(1->2)](n)-alpha-D-Man-(1->3)-alpha-D-Man-(1->3)-alpha-D-Man-(1->3)-alpha-D-GlcNAc-di-trans,octa-cis-undecaprenyl diphosphate + 2 GDP + 2 H(+) (RHEA:13789); alpha-D-Man-(1->2)-alpha-D-Man-(1->2)-[alpha-D-Man-(1->3)-alpha-D-Man-(1->3)-alpha-D-Man-(1->2)-alpha-D-Man-(1->2)](n)-alpha-D-Man-(1->3)-alpha-D-Man-(1->3)-alpha-D-Man-(1->3)-alpha-D-GlcNAc-di-trans,octa-cis-undecaprenyl diphosphate + 2 GDP-alpha-D-mannose = [alpha-D-Man-(1->3)-alpha-D-Man-(1->3)-alpha-D-Man-(1->2)-alpha-D-Man-(1->2)](n+1)-alpha-D-Man-(1->3)-alpha-D-Man-(1->3)-alpha-D-Man-(1->3)-alpha-D-GlcNAc-di-trans,octa-cis-undecaprenyl diphosphate + 2 GDP + 2 H(+) (RHEA:54980)
Pathways recorded on its proteins:
- Bacterial outer membrane biogenesis; LPS O-antigen biosynthesis (2)

Swiss-Prot proteins (2 in 1 organisms):
- Escherichia coli: wbdA (Q47593), wbdA (M4QN28)

This is EC 2.4.1.371, polymannosyl GlcNAc-diphospho-ditrans,octacis-undecaprenol 2,3-alpha-mannosylpolymerase.
Class: Transferases (EC 2.-.-.-) > Glycosyltransferases (EC 2.4.-.-) > Hexosyltransferases (EC 2.4.1.-)
Comments:
- The enzyme is involved in the biosynthesis of polymannose O-polysaccharide in the outer leaflet of the membrane of Escherichia coli serotype O9a.
- The enzymes consists of two domains that are responsible for the 1->2 and 1->3 linkages, respectively.
